Organism: Homo sapiens
Source: CORUM
Purification: anti tag coimmunoprecipitation
Reference: PMID 12609982

Subunits (3):
- CUL2 (cullin 2): Cullin-2
- CAND1 (cullin associated and neddylation dissociated 1): Cullin-associated NEDD8-dissociated protein 1
- RBX1 (ring-box 1): E3 ubiquitin-protein ligase RBX1

Complex: CAND1-CUL2-RBX1 complex
Binding of Cand1 to cullins inhibits the formation of E3 protein-ubiquitin ligases.
Functions: SCF complex assembly; negative regulation of ubiquitin-protein transferase activity
